A drug

Properties
* Formula: C21H24N4O2S
* Exact mass: 396.1620
* Mol weight: 396.51

Efficacy
* Overactive bladder agent, beta3-Adrenergic receptor agonist

Targets
* ADRB3

Pathways of the targets
* Calcium signaling pathway (hsa04020)
* Neuroactive ligand-receptor interaction (hsa04080)

Metabolism
* Enzyme: CYP3A4

Interactions
* CYP inhibition: CYP2D6
* Transporter inhibition: ABCB1

Class
* Cardiovascular agent
* DG01456  Adrenergic receptor agonist
* DG01455  beta-Adrenergic receptor agonist
* DG01453  beta3-Adrenergic receptor agonist
* Metabolizing enzyme substrate
* DG01633  CYP3A/CYP3A4 substrate
* DG02913  CYP3A4 substrate
* Metabolizing enzyme inhibitor
* DG01645  CYP2D6 inhibitor
* Transporter inhibitor
* DG01622  ABCB1 inhibitor

Name of this drug: Mirabegron (JAN/USAN/INN)
KEGG drug D09535
Also called: Myrbetriq (TN)

Classification
* Anatomical Therapeutic Chemical (ATC) classification > G GENITO URINARY SYSTEM AND SEX HORMONES > G04 UROLOGICALS > G04B UROLOGICALS > G04BD Drugs for urinary frequency and incontinence > G04BD12 Mirabegron
* USP drug classification > Genitourinary Agents > Antispasmodics, Urinary > Beta-3 Adrenergic Agonists > Mirabegron
* Therapeutic category of drugs in Japan > 2  Agents affecting individual organs > 25  Urogenital and anal organ agents > 259  Miscellaneous > 2590  Miscellaneous
* Drug groups > Cardiovascular agent > DG01456  Adrenergic receptor agonist > DG01455  beta-Adrenergic receptor agonist > DG01453  beta3-Adrenergic receptor agonist
* Drug groups > Metabolizing enzyme substrate > DG01633  CYP3A/CYP3A4 substrate > DG02913  CYP3A4 substrate
* Drug groups > Metabolizing enzyme inhibitor > DG01645  CYP2D6 inhibitor
* Drug groups > Transporter inhibitor > DG01622  ABCB1 inhibitor
* Target-based classification of drugs > G Protein-coupled receptors > Rhodopsin family > Adrenaline > ADRB3
* New drug approvals in the USA [br08319.html] > New molecular entities and new therapeutic biological products
* New drug approvals in Europe [br08329.html] > European public assessment reports (EPAR) authorised medicine
* New drug approvals in Japan [br08318.html] > Drugs with new active ingredients
* New drug approvals in the USA, Europe and Japan [br08328.html] > Approval dates by FDA, EMA and PMDA
* Drug metabolizing enzymes and transporters [br08309.html] > Drug metabolizing enzymes
* Drug metabolizing enzymes and transporters [br08309.html] > Drug transporters

Comment
* Therapeutic category: 2590
* ATC code: G04BD12
* Product: D09535<JP/US>

Cross-references
* CAS: 223673-61-8
* PubChem: 96026215
* ChEBI: 65349
* PDB-CCD: H6U[PDBj]
* LigandBox: D09535
